FOL1 (SGD:S000005200)
GO-CAM causal activity model. Organism: Saccharomyces cerevisiae S288C.

Annotated activities:
- FOL1 has 2-amino-4-hydroxy-6-hydroxymethyldihydropteridine diphosphokinase activity [PMID 15169867]
- FOL1 has dihydroneopterin aldolase activity [PMID 15169867]
- FOL1 has dihydropteroate synthase activity [PMID 11731153]
- FOL1 acts in tetrahydrofolate biosynthetic process [PMID 11731153]
Other statements:
- FOL1 (located in cytoplasm) [PMID 8813764]
- FOL1 (located in mitochondrial envelope) [PMID 15169867]
- FOL1 (located in mitochondrion) [PMID 16823961]